bone morphogenetic protein 1 (BMP1)
Organism: Homo sapiens

Receptors in cell-cell communication lists:
1. BMPR 1A/1B/2: listed by Kirouac 2010